Summary of glycolytic metabolic pathway
α-Enolase, a Multifunctional Protein: Its Role on Pathophysiological Situations. Àngels Díaz-Ramos, et al. J Biomed Biotechnol. 2012;2012:156795. PMC3479624, F1

Summary of glycolytic metabolic pathway. Metabolic chain reactions of glycolysis, the central pathway for the catabolism of carbohydrates that takes place in the cytoplasm of almost all prokaryotic and eukaryotic cells. The insert shows different enolase isoenzymes in vertebrates.

Text mining of the figure suggests these Homo sapiens genes: ENO3, WDTC1, ENO2
